A KEGG ortholog group

Diseases:
  Oblique facial cleft (H02202)
  Teebi hypertelorism syndrome (H02853)

Functional classification:
  KEGG Orthology (KO) > Brite Hierarchies > Protein families: signaling and cellular processes > Cytoskeleton proteins
  Cytoskeleton proteins > Eukaryotic cytoskeleton proteins > Actin filaments / Microfilaments > Actin-binding proteins > Others

This ortholog is cytospin.
KEGG ortholog K23028
Symbol: SPECC1

Genes in model organisms:
  Homo sapiens (human): SPECC1L, SPECC1
  Mus musculus (house mouse): Specc1, Specc1l
  Drosophila melanogaster (fruit fly): spdi
  Rattus norvegicus (rat): Specc1, Specc1l
  Danio rerio (zebrafish): specc1lb, specc1la, specc1

References:
  Saadi I et al. Deficiency of the cytoskeletal protein SPECC1L leads to oblique facial clefting. Am J Hum Genet 89:44-55 (2011) doi:10.1016/j.ajhg.2011.05.023
